DHRS1 (Homo sapiens): relations recorded in Comparative Toxicogenomics Database
Gene-to-gene relations here were derived automatically, often by joining two papers through a shared chemical. They need not mean that one gene acts on the other.

DHRS1 has its expression controlled by PPARA [PMID 19710929].
DHRS1 has its state changed by ABCC1 [PMID 12018890, 23052202, 26598702]; AQP9 [PMID 15336539, 16968895, 19100828, 23563754, 25953102, 26598702]; CSF3 [PMID 22940758, 26598702]; SLC2A1 [PMID 17064664, 26598702].
DHRS1 is affected by 2-methylcholine [PMID 21179406]; Arsenic Trioxide [PMID 26598702]; Vitamin E [PMID 19244175]; acrylamide [PMID 32763439]; alpha phellandrene [PMID 25075043]; aristolochic acid A [PMID 33212167]; benzo[a]pyrene [PMID 32234424]; bisphenol A [PMID 25181051, 30903817]; carbamazepine [PMID 25979313]; cisplatin [PMID 27392435]; cobalt dichloride [PMID 19320972, 19376846]; curcumin [PMID 17198877]; cyclosporin A [PMID 20106945, 25562108, 27989131]; diazinon [PMID 22964155]; diuron [PMID 35967413]; ivermectin [PMID 32959892]; leflunomide [PMID 28988120, 29427785]; methylmercury chloride [PMID 28001369]; paracetamol [PMID 22230336, 25704631, 29067470, 33387578]; perfluorononanoic acid [PMID 32588087]; pirinixic acid [PMID 19710929]; potassium chromate [PMID 22714537]; sodium arsenite [PMID 29361514, 34032870]; thimerosal [PMID 27188386]; urethane [PMID 28818685].
DHRS1 is affected by valproic acid [PMID 23179753, 27188386, 29501571].